Type: synthetic organic

Targets:
1. Janus kinase 2 [JAK2] (inhibitor, binding; pKd 7.1; human; PMID 35653642)
2. Janus kinase 2 [JAK2] (inhibitor, binding; pKd 5.5; human; PMID 35653642)

Ligand: compound 11 [PMID: 35653642]